MNXR166273: N-acetylgalactosaminyl-proteoglycan 3-beta-glucuronosyltransferase

Reaction: 3-O-(beta-D-GalNAc-(1->4)-beta-D-GlcA-(1->3)-beta-D-Gal-(1->3)-beta-D-Gal-(1->4)-beta-D-Xyl)-L-seryl-[protein] + UDP-alpha-D-glucuronate = 3-O-(beta-D-GlcA-(1->3)-beta-D-GalNAc-(1->4)-beta-D-GlcA-(1->3)-beta-D-Gal-(1->3)-beta-D-Gal-(1->4)-beta-D-Xyl)-L-seryl-[protein] + UDP
Not balanced or not checked.
Compounds:
- 3-O-(beta-D-GalNAc-(1->4)-beta-D-GlcA-(1->3)-beta-D-Gal-(1->3)-beta-D-Gal-(1->4)-beta-D-Xyl)-L-seryl-[protein] (MNXM1090483; rheaG:12575)
- UDP-alpha-D-glucuronate (MNXM1104890; chebi:58052), C15H19N2O18P2, charge -3, SMILES O=C1C=CN([C@@H]2O[C@H](COP(=O)([O-])OP(=O)([O-])O[C@H]3O[C@H](C(=O)[O-])[C@@H](O)[C@H](O)[C@H]3O)[C@@H](O)[C@H]2O)C(=O)N1
- 3-O-(beta-D-GlcA-(1->3)-beta-D-GalNAc-(1->4)-beta-D-GlcA-(1->3)-beta-D-Gal-(1->3)-beta-D-Gal-(1->4)-beta-D-Xyl)-L-seryl-[protein] (MNXM1090820; rheaG:14058)
- UDP (MNXM1102128; chebi:58223), C9H11N2O12P2, charge -3, SMILES O=C1C=CN([C@@H]2O[C@H](COP(=O)([O-])OP(=O)([O-])[O-])[C@@H](O)[C@H]2O)C(=O)N1
EC numbers: 2.4.1.226 (N-acetylgalactosaminyl-proteoglycan 3-beta-glucuronosyltransferase)

The same reaction in each source database:
- Rhea 23428: 3-O-(beta-D-GalNAc-(1->4)-beta-D-GlcA-(1->3)-beta-D-Gal-(1->3)-beta-D-Gal-(1->4)-beta-D-Xyl)-L-seryl-[protein] + UDP-alpha-D-glucuronate = 3-O-(beta-D-GlcA-(1->3)-beta-D-GalNAc-(1->4)-beta-D-GlcA-(1->3)-beta-D-Gal-(1->3)-beta-D-Gal-(1->4)-beta-D-Xyl)-L-seryl-[protein] + UDP + H(+)
